a reduced cytochrome cm552 (cpd48708) in ModelSEED biochemistry

MetaCyc Cytochromes-Cm552-Red

Formed in:
- Cytochromes-C-Reduced + an oxidized cytochrome cm552 <=> Cytochromes-C-Oxidized + a reduced cytochrome cm552 (rxn57920)
- Ubiquinols [inside] + 2 an oxidized cytochrome cm552 [outside] <=> 2 H+ [inside] + Ubiquinones [inside] + 2 a reduced cytochrome cm552 [outside] (rxn58194)
- e- [inside] + an oxidized cytochrome cm552 [outside] <=> a reduced cytochrome cm552 [outside] (rxn59163)